The 5-Lipoxygenase as modulator of Alzheimer’s Gamma-secretase and therapeutic target
The 5-Lipoxygenase as modulator of Alzheimer’s γ-secretase and therapeutic target. Jin Chu, et al. Brain Res Bull. ;126(Pt 2):207-212. PMC5028246, F1

Amyloid β precursor protein (APP) is synthesized in the endoplasmic reticulum and transported to the cell surface through endosomes via the trans-Golgi network. At the cell membranc, APP may undergo either non-amyloidogenic or amyloidgenic processing. APP is cleaved by β-, and then γ-secretase (compose of presenilin1 [PS1], Nicastrin, anterior pharynx defective-1 protein [APH1], and presenilin enhancer 2 [PEN2]) and produced Aβ through amyloidogenic pathway. Aβ peptides form oligomers and eventually accumulated into Aβ plaques.
